MNXR205533: reaction in the MetaNetX namespace

Reaction: (15Z)-tetracosenoate + H(+) + cholesterol = Cholest-5-En-3Beta-Yl (15Z-Tetracosenoate) + H2O
Mass and charge balanced.
Compounds:
- (15Z)-tetracosenoate (MNXM1108399; chebi:32392), C24H45O2, charge -1, SMILES CCCCCCCC/C=C\CCCCCCCCCCCCCC(=O)[O-]
- H(+) (MNXM1; mnx:PROTON), H, charge 1, SMILES [H+]
- cholesterol (MNXM726122; chebi:16113), C27H46O, charge 0, SMILES CC(C)CCC[C@@H](C)[C@H]1CC[C@H]2[C@@H]3CC=C4C[C@@H](O)CC[C@]4(C)[C@H]3CC[C@]12C
- Cholest-5-En-3Beta-Yl (15Z-Tetracosenoate) (MNXM1560538; vmhM:M01465), C51H90O2, charge 0, SMILES CCCCCCCCCCCCCCCCCCC=CCCCC(=O)OC1CCC2(C)C(=CCC3C2CCC2(C)C(C(C)CCCC(C)C)CCC32)C1
- H2O (WATER; mnx:WATER), H2O, charge 0, SMILES [H]O[H]

The same reaction in each source database:
- VMH HMR_3571: Water + Cholest-5-En-3Beta-Yl (15Z-Tetracosenoate) => h + cholesterol + nervonate
- VMH HMR_3717: Water + Cholest-5-En-3Beta-Yl (15Z-Tetracosenoate) => h + cholesterol + nervonate
